Pathogenesis of ETV6/RUNX1-positive childhood acute lymphoblastic leukemia and mechanisms underlying its relapse
Pathogenesis of ETV6/RUNX1-positive childhood acute lymphoblastic leukemia and mechanisms underlying its relapse. Congcong Sun, et al. Oncotarget. 2017 May 23;8(21):35445-35459. PMC5471068, F2

1) E/R regulates the phosphorylation of STAT3 via activation of RAC1, resulting in the transcriptional induction of MYC. 2) E/R can bind to a principal TGF-β signaling target, Smad3, which has an inhibitory impact on the response to TGF-β signaling. 3) E/R can upregulate MDM2 promoter activity; MDM2 functions as a crucial negative regulator of p53, repressing its activity. 4) E/R activates PI3K/AKT/mTOR signaling and interferes with proliferation, cell adhesion and DNA damage response. Activation of PI3K/AKT/mTOR signaling also promotes the phosphorylation of MDM2 and its localization in the nucleus where it binds to p53. 5) E/R can directly bind the EPOR promoter and increase cell survival through activation of the JAK2-STAT5 pathway and upregulation of antiapoptotic BCL-XL. EPOR is also one of the upstream signaling components of the PI3K/AKT/mTOR signaling cascade. All these signal pathways facilitate the E/R pre-leukemic state.

Candidate Homo sapiens genes, from OCR of the figure and alias matching: EPOR, RAC1, SMAD3, MDM2, MTOR, JAK2, STAT3, MYC, SMAD7
